O-alpha-D-galactopyranosyl-(1->2)-4-O-methyl-chiro-inositol (cpd25011) in ModelSEED biochemistry

formula C13H24O11, charge 0, mass 356.0; SMILES CO[C@H]1[C@H](O)[C@@H](O[C@H]2O[C@H](CO)[C@H](O)[C@H](O)[C@H]2O)[C@@H](O)[C@H](O)[C@@H]1O; InChIKey WFSVEMFCPALUBB-GDYURJOXSA-N

Synonyms: galactopinitol A

MetaCyc CPD-8047

Formed in:
- Galactinol + D-Pinitol <=> L-Inositol + O-alpha-D-galactopyranosyl-(1->2)-4-O-methyl-chiro-inositol (rxn24744, EC 2.4.1.-)
Consumed in:
- Galactinol + O-alpha-D-galactopyranosyl-(1->2)-4-O-methyl-chiro-inositol <=> L-Inositol + O-alpha-D-galactopyranosyl-(1->6)-O-alpha-D-galactopyranosyl-(1->2)-4-O-methyl-chiro-inositol (rxn24746, EC 2.4.1.-)